Relations between molecules in a Homo sapiens pathway from INOH.
Pathway Commons derived these pairs by rule from the database's reactions. Any PMIDs belong to those reactions, and may not test the pair. Where INOH names a whole class, such as kinases, every member is listed, tested or not.

- N-acetyl-D-glucosamine 6-phosphate is consumed under control of PGM3.
- 2-acetamido-2-deoxy-D-glucopyranose 1-phosphate is consumed under control of PGM3 [PMID 11004509].
- N-acetyl-D-glucosamine 6-phosphate is used to produce 2-acetamido-2-deoxy-D-glucopyranose 1-phosphate.
- 2-acetamido-2-deoxy-D-glucopyranose 1-phosphate is used to produce N-acetyl-D-glucosamine 6-phosphate.
- PGM3 controls production of N-acetyl-D-glucosamine 6-phosphate; 2-acetamido-2-deoxy-D-glucopyranose 1-phosphate [PMID 11004509].

Genes (1): PGM3
Small molecules (2): 2-acetamido-2-deoxy-D-glucopyranose 1-phosphate; N-acetyl-D-glucosamine 6-phosphate

Pathway: N-Acetyl-D-glucosamine 1-phosphate = N-Acetyl-D-glucosamine 6-phosphate ( Aminosugars metabolism )